BioModels BIOMD0000000669: Zhu2015 - Combined gemcitabine and birinapant in pancreatic cancer cells - mechanistic PD model

Publication: PMID 26252969
Annotated as: NCIT:C49662, NCIT:C191

Zhu2015 - combined gemcitabine and birinapant in pancreatic cancer cells - mechanistic PD model
Mechanistic mathematical model to illustrate the effectiveness of combination chemotherapy involving gemcitabine and birinapant against pancreatic cancer.
This model is described in the article:
Mechanism-based mathematical modeling of combined gemcitabine and birinapant in pancreatic cancer cells.
Zhu X, Straubinger RM, Jusko WJ.
J Pharmacokinet Pharmacodyn 2015 Oct; 42(5): 477-496
Abstract:
Combination chemotherapy is standard treatment for pancreatic cancer. However, current drugs lack efficacy for most patients, and selection and evaluation of new combination regimens is empirical and time-consuming. The efficacy of gemcitabine, a standard-of-care agent, combined with birinapant, a pro-apoptotic antagonist of Inhibitor of Apoptosis Proteins (IAPs), was investigated in pancreatic cancer cells. PANC-1 cells were treated with vehicle, gemcitabine (6, 10, 20 nM), birinapant (50, 200, 500 nM), and combinations of the two drugs. Temporal changes in cell numbers, cell cycle distribution, and apoptosis were measured. A basic pharmacodynamic (PD) model based on cell numbers, and a mechanism-based PD model integrating all measurements, were developed. The basic PD model indicated that synergistic effects occurred in both cell proliferation and death processes. The mechanism-based model captured key features of drug action: temporary cell cycle arrest in S phase induced by gemcitabine alone, apoptosis induced by birinapant alone, and prolonged cell cycle arrest and enhanced apoptosis induced by the combination. A drug interaction term Ψ was employed in the models to signify interactions of the combination when data were limited. When more experimental information was utilized, Ψ values approaching 1 indicated that specific mechanisms of interactions were captured better. PD modeling identified the potential benefit of combining gemcitabine and birinapant, and characterized the key interaction pathways. An optimal treatment schedule of pretreatment with gemcitabine for 24-48 h was suggested based on model predictions and was verified experimentally. This approach provides a generalizable modeling platform for exploring combinations of cytostatic and cytotoxic agents in cancer cell culture studies.

Compartments: Pancreas (size 1) BTO:0000988

Species
- G1: initial 113516; fixed; BTO:0000304; NCIT:C17355; GO:0051318
- S: initial 25488; fixed; BTO:0000304; NCIT:C17395; GO:0051320
- G2: initial 81656; fixed; GO:0000279; GO:0051319; BTO:0000304; NCIT:C17356
- R_apo: initial 11800; fixed; BTO:0000304; NCIT:C17557
- R_other: initial 3540; fixed; BTO:0000304
- R_total: initial 236000; fixed
- R_live: initial 220660; fixed; NCIT:C18081

Rules and equations
- R_total = G1 + S + G2 + R_apo + R_other
- R_live = G1 + S + G2
- Inh_1 = R_live / (IR50 + R_live)
- Inh_3 = Imax_3 * R_live / (IR50 + R_live)
- k_other = {0.000297 if C_b != 0 and C_g != 0; otherwise 0}
- Tlag_r = {0 if C_g = 0; otherwise k_delay * ln(C_g)}
- Tlag_re = (1 + k_comb1 * C_b) * Tlag_r
- Inh_g = {Imax_g * C_g^Hi_g / (IC50_g^Hi_g + C_g^Hi_g) if C_b = 0 and time <= Tlag_r; otherwise {Imax_g * C_g^Hi_g / (IC50_g^Hi_g + C_g^Hi_g) * exp((-1) * k_repair * (time - Tlag_r)) if C_b = 0 and time > Tlag_r; otherwise {Imax_g * C_g^Hi_g / ((Psi_i * IC50_g)^Hi_g + C_g^Hi_g) if C_b != 0 and time <= Tlag_re; otherwise {Imax_g * C_g^Hi_g / ((Psi_i * IC50_g)^Hi_g + C_g^Hi_g) * exp((-1) * (1 - k_comb2 * C_b) * k_repair * (time - Tlag_re)) if C_b != 0 and time > Tlag_re; otherwise 0}}}}
- Inh_b = Imax_b * C_b^Hi_b / (IC50_b^Hi_b + C_b^Hi_b)
- Sti_g = {0 if time <= Tlag_sg; otherwise Smax_g * C_g^Hs_g / (SC50_g^Hs_g + C_g^Hs_g)}
- Sti_other_g = Kother_g * C_g^Hother_g
- Sti_other_b = Kother_b * C_b^Hother_b
- Sti_b = Smax_b * C_b^Hs_b / ((Psi_s * SC50_b)^Hs_b + C_b^Hs_b)
- CURVE_G1 = G1 / R_total
- CURVE_S = S / R_total
- CURVE_G2 = G2 / R_total
- CURVE_FIGURE_7a_d_g = R_live / R_total
- CURVE_FIGURE_7b_r_h = R_apo / R_total
- d(G1)/dt = 2 * (1 - Inh_3) * (1 - Inh_b) * k3 * G2 - (1 - Inh_1) * (1 - Inh_b) * k1 * G1 - (1 + Sti_apo_g) * (1 + Sti_apo_b) * k_apo * G1 - (1 + Sti_other_g) * (1 + Sti_other_b) * k_other * G1
- d(S)/dt = (1 - Inh_1) * (1 - Inh_b) * k1 * G1 - (1 - Inh_g) * k2 * S - (1 + Sti_apo_g) * (1 + Sti_apo_b) * k_apo * S - (1 + Sti_other_g) * (1 + Sti_other_b) * k_other * S
- d(G2)/dt = (1 - Inh_g) * k2 * S - (1 - Inh_3) * (1 - Inh_b) * k3 * G2 - (1 + Sti_apo_g) * (1 + Sti_apo_b) * k_apo * G2 - (1 + Sti_other_g) * (1 + Sti_other_b) * k_other * G2
- d(R_apo)/dt = (1 + Sti_apo_g) * (1 + Sti_apo_b) * k_apo * (G1 + S + G2) - (1 + Sti_apo_g) * (1 + Sti_apo_b) * f1 * k_apo * R_apo
- d(R_other)/dt = (1 + Sti_other_g) * (1 + Sti_other_b) * k_other * (G1 + S + G2) - k_other * R_other

Parameters
IR50 = 123000; Imax_3 = 0.753; k3 = 0.222; k1 = 0.357; k_apo = 0.00394; k2 = 0.114; Imax_g = 0.878; C_g = 20; C_b = 500; Hi_g = 4.34; Hs_b = 1.24; Hi_b = 1
Hs_g = 3; Tlag_sg = 38.7; Hother_g = 0.1; Smax_b = 3.72; Psi_i = 0.949; Psi_s = 1.26; Smax_g = 2.74; SC50_g = 23.6; SC50_b = 50.1; k_comb2 = 0.000775; k_comb1 = 0.000919; k_repair = 0.0495
k_delay = 18.6; R_0 = 236000; f_G1__0 (f(G1)_0) = 48.1; f_S__0 (f(S)_0) = 10.8; f_apo__0 (f(apo)_0) = 5; f_other__0 (f(other)_0) = 1.5; f1 = 0.467; Imax_b = 0.177; IC50_g = 6; IC50_b = 154; k_tau = 0.376; Kother_g = 1e-05
Kother_b = 0.0055; Hother_b = 1; Sti_apo_g = 0; Sti_apo_b = 0; f_G2__0 (f(G2)_0) = 34.6; CURVE_FIGURE_7c_f_i (CURVE_FIGURE_7c/f/i) = 0

Initial assignments
- G1 = f_G1__0 * R_0 / 100
- S = f_S__0 * R_0 / 100
- G2 = f_G2__0 * R_0 / 100
- R_apo = f_apo__0 * R_0 / 100
- R_other = f_other__0 * R_0 / 100
- Psi_i = {0.949 if C_b != 0 and C_g != 0; otherwise 1}
- Psi_s = {1.26 if C_b != 0 and C_g != 0; otherwise 1}
- f_G2__0 = 100 - f_apo__0 - f_G1__0 - f_S__0 - f_other__0